2-5A-dependent ribonuclease (gene RNASEL, UniProt Q05823, HMDBP08807, locus 1q25); also called 2-5A-dependent RNase, RNase L, Ribonuclease 4, Ribonuclease L

Organism: Homo sapiens
EC: 3.1.26.-
Location: Cytoplasm; Mitochondrion
General function: Involved in endoribonuclease activity, producing 5'-phosphomonoesters
Specific function: Endoribonuclease that functions in the interferon (IFN) antiviral response. In INF treated and virus infected cells, RNASEL probably mediates its antiviral effects through a combination of direct cleavage of single-stranded viral RNAs, inhibition of protein synthesis through the degradation of rRNA, induction of apoptosis, and induction of other antiviral genes. RNASEL mediated apoptosis is the result of a JNK-dependent stress- response pathway leading to cytochrome c release from mitochondria and caspase-dependent apoptosis. Therefore, activation of RNASEL could lead to elimination of virus infected cells under some circumstances. Might play a central role in the regulation of mRNA. turnover
Domains: Ank (PF00023), Pkinase (PF00069), Ribonuc_2-5A (PF06479)

Associated metabolites
Magnesium; Manganese

Gene Ontology
Function: nuclease activity; endonuclease activity; endoribonuclease activity; protein kinase activity; endoribonuclease activity, producing 5'-phosphomonoesters; nucleoside binding; hydrolase activity, acting on ester bonds; binding; catalytic activity; hydrolase activity; transferase activity; transferase activity, transferring phosphorus-containing groups; kinase activity; purine nucleoside binding; adenyl nucleotide binding; adenyl ribonucleotide binding; atp binding
Process: metabolic process; cellular metabolic process; mrna processing; protein amino acid phosphorylation; phosphorus metabolic process; phosphate metabolic process; rna processing; macromolecule metabolic process; cellular macromolecule metabolic process; rna metabolic process; phosphorylation

References
PMID 19608861, PMID 17344846, PMID 7680958, PMID 11063255, PMID 7514601, PMID 7539425, PMID 11585831, PMID 9856285, PMID 9862963, PMID 11333017, PMID 15385955, PMID 11941539, PMID 11799394, PMID 12415269